Text mining of the figure suggests these Homo sapiens genes: USP39, VANGL2, GRHL3, PRICKLE1

Caption: a Schematic illustrations of phenotypes associated with non-canonical Wnt signaling during mouse development: solid red crosses denote defective formation with expression of complete penetrance (100%). Open red crosses denote defective formation but the penetrance is lower or the phenotype is milder. Solid arrows indicate enhancement of the penetrance or severity of defective phenotypes observed by removal of one copy of the Usp39 gene. The open arrow indicates restoration of the severity of the defect in Usp39−/− embryos by removal of one copy of the Ube1 gene. b A schematic model representing how the GRHL3/USP39 interaction can stabilize the PRICKLE1 protein as a target of PCP-related molecules via deubiquitination. ND not determined, PCP planar cell polarity.
Paper: USP39 is essential for mammalian epithelial morphogenesis through upregulation of planar cell polarity components. Chiharu Kimura-Yoshida, et al. Commun Biol. 2022;5:378. PMC9018712, F10
Pathway figure: Compound mutant phenotypes of Vangl2, Grhl3, Usp39, and Ube1 genes during mouse development and schematic model of USP39/GRHL3 complex in the de-ubiquitination pathway
